Regulon: YxeR regulon
Organism: Lactobacillus fermentum IFO 3956
Source: RegPrecise 3
Regulator type: Transcription factor
Regulation mode: repressor
Size: 3 genes in 1 operons
Method: comparative genomics reconstruction; positions are relative to the first gene's start codon
Biological process: Antibiotic resistance
Regulator family: TetR
Regulator locus tag: LAF_1826
Regulog: YxeR - Lactobacillaceae

Regulated operons:
Operon yxeR-yxeA-yxeB
  Sites: AAGTTGACACGGTGTCACCTC at -83 (score 3.8); CGAGTGACACGGTGTCACTAT at -42 (score 4.2)
  yxeR (LAF_1826): Predicted antibiotic resistance transcriptional reguator, TetR family
  yxeA (LAF_1825): Predicted antimicrobial peptide transporter, permease protein
  yxeB (LAF_1824): Predicted antimicrobial peptide transporter, ATP-binding protein
